Marf1 (MGI:MGI:2444505)
Organism: Mus musculus
Type: Gene Ontology causal activity model

Annotated activities:
- Marf1 acts causally upstream of or within double-strand break repair (occurs in oocyte) [mutant phenotype: PMID 23090997]